EC 1.14.15.21: zeaxanthin epoxidase

Reaction catalysed:
- all-trans-zeaxanthin + 4 reduced [2Fe-2S]-[ferredoxin] + 2 O2 + 4 H(+) = all-trans-violaxanthin + 4 oxidized [2Fe-2S]-[ferredoxin] + 2 H2O
Other names: zea-epoxidase
Comments:
- Active under conditions of low light.
- Along with EC 1.23.5.1, this enzyme forms part of the xanthophyll (or violaxanthin) cycle, which is involved in protecting the plant against damage by excess light.
- It will also epoxidize lutein in some higher-plant species.
- Formerly EC 1.14.13.90.
Class: Oxidoreductases (EC 1.-.-.-) > Acting on paired donors, with incorporation or reduction of molecular oxygen. The oxygen incorporated need not be derived from O2 (EC 1.14.-.-) > With reduced iron-sulfur protein as one donor, and incorporation of one atom of oxygen (EC 1.14.15.-)
Rhea reactions: all-trans-zeaxanthin + 4 reduced [2Fe-2S]-[ferredoxin] + 2 O2 + 4 H(+) = all-trans-violaxanthin + 4 oxidized [2Fe-2S]-[ferredoxin] + 2 H2O (RHEA:32443)
Cofactors recorded on its proteins: FAD (8)
Pathways recorded on its proteins:
- Plant hormone biosynthesis; abscisate biosynthesis (8)

Swiss-Prot proteins (8 in 8 organisms):
- Arabidopsis thaliana (Mouse-ear cress): ZEP (Q9FGC7)
- Capsicum annuum (Capsicum pepper): Q96375
- Nicotiana plumbaginifolia (Leadwort-leaved tobacco) (Tex-Mex tobacco): ABA2 (Q40412)
- Oncidium hybrid cultivar (Orchid): ZEP (C3VEQ2)
- Oryza sativa subsp. japonica (Rice): ZEP (Q0JCU7)
- Prunus armeniaca (Apricot) (Armeniaca vulgaris): O81360
- Solanum lycopersicum (Tomato) (Lycopersicon esculentum): P93236
- Spinacia oleracea (Spinach): SOVF_077800 (A0A0K9RDW0)
